heptenophos
Homo sapiens, Comparative Toxicogenomics Database, MeSH C014022

Heptenophos results in decreased activity of protein:
- ACHE (PMID 8783813)

Interactions in context:
- asoxime chloride inhibits the reaction [heptenophos results in decreased activity of ACHE protein] (PMID 8783813)
- HLo 7 inhibits the reaction [heptenophos results in decreased activity of ACHE protein] (PMID 8783813)
- Obidoxime Chloride inhibits the reaction [heptenophos results in decreased activity of ACHE protein] (PMID 8783813)
- pralidoxime inhibits the reaction [heptenophos results in decreased activity of ACHE protein] (PMID 8783813)
